Reaction: D-Galactose + Monogalactosyldiacylglycerol (1-(9Z,12Z)-octadecadienoyl,2-hexadecanoyl, 18:2(9Z,12Z)/16:0) = Digalactosyldiacylglycerol (1-(9Z,12Z)-octadecadienoyl,2-hexadecanoyl, 18:2(9Z,12Z)/16:0) + H2O
Not balanced or not checked.
Compounds:
- D-Galactose (MNXM1364488; biggM:gal), C6H12O6, charge 0, SMILES OC[C@H]1O[C@H](O)[C@H](O)[C@@H](O)[C@H]1O
- Monogalactosyldiacylglycerol (1-(9Z,12Z)-octadecadienoyl,2-hexadecanoyl, 18:2(9Z,12Z)/16:0) (MNXM146293; biggM:mgdg1829Z12Z160)
- Digalactosyldiacylglycerol (1-(9Z,12Z)-octadecadienoyl,2-hexadecanoyl, 18:2(9Z,12Z)/16:0) (MNXM146276; biggM:dgdg1829Z12Z160)
- H2O (WATER; mnx:WATER), H2O, charge 0, SMILES [H]O[H]

The same reaction in each source database:
- BiGG: D-Galactose + Monogalactosyldiacylglycerol (1-(9Z,12Z)-octadecadienoyl,2-hexadecanoyl, 18:2(9Z,12Z)/16:0) = Digalactosyldiacylglycerol (1-(9Z,12Z)-octadecadienoyl,2-hexadecanoyl, 18:2(9Z,12Z)/16:0) + H2O H2O

Names: Digalactosyl-diacylglycerol galactohydrolase (18:2(9Z,12Z)/16:0)

Source identifiers: BiGG DGDGGH1829Z12Z160
MetaNetX MNXR97285
